Organism: Schizosaccharomyces pombe
Source: UbiBrowser, known E3 ligase substrates

Substrates (2):
- cdc18 (MCM loader): PMID 22199232
- rum1 (CDK inhibitor Rum1): PMID 22199232

E3 family: Other
E3 ubiquitin ligase: pop2#pop1
